Kinetic measurements of one enzymatic reaction
Thermoanaerobacterium thermosulfurigenes: cyclomaltodextrin glucanotransferase (EC 2.4.1.19), amyA (P26827). Source: Thermoanaerobacterium thermosulfurigenes cyclodextrin glycosyltransferase (PMID 12492486).
  forward direction; rate law Ternary Complex Mechanism; recombinant; pH 6, 60 °C; Km(alpha-Methyl-D-glucopyranoside) 0.045 ± 0.003 M, concentration(gamma-Cyclodextrin) 0 to 0.01 M, Km(alpha-Methyl-D-glucopyranoside) 0.03 ± 0.006 M, kcat 588 ± 17 s^-1, Km(gamma-Cyclodextrin) 0.0015 ± 0.0001 M, concentration(alpha-Methyl-D-glucopyranoside) 0 to 0.2 M, Km(gamma-Cyclodextrin) 0.001 ± 0.0002 M, concentration(unknown compound) 5e-05 to 0.0002 mg/ml

Reaction: alpha-Methyl-D-glucopyranoside + gamma-Cyclodextrin <-> Methanol + Maltodextrin (SABIO-RK)
MetaNetX Reaction: MNXR132186